A drug

Properties
Formula: C20H24ClN3S. C2H6O6S2
Exact mass: 563.0985
Mol weight: 564.14

Efficacy
Anti-emetic, Antipsychotic, Dopamine D2 receptor antagonist

Targets
DRD2

Pathways of the targets
Neuroactive ligand-receptor interaction (hsa04080)
Dopaminergic synapse (hsa04728)

Class
Neuropsychiatric agent
DG01478  Dopamine antagonist
DG01474  Dopamine D2-receptor antagonist
DG03200  Antipsychotic agent
DG01905  Phenothiazine antipsychotics

Name of this drug: Prochlorperazine edisylate (USP)
KEGG drug D02609
Also called: Compazine syrup (TN)

Products
PROCHLORPERAZINE EDISYLATE (Amneal Pharmaceuticals LLC), PROCHLORPERAZINE EDISYLATE (Avenacy), PROCHLORPERAZINE EDISYLATE (Baxter Healthcare Corporation), PROCHLORPERAZINE EDISYLATE (Caplin Steriles Limited), PROCHLORPERAZINE EDISYLATE (Cardinal Health 107), PROCHLORPERAZINE EDISYLATE (Civica), PROCHLORPERAZINE EDISYLATE (Cosette Pharmaceuticals), PROCHLORPERAZINE EDISYLATE (Eugia US LLC), PROCHLORPERAZINE EDISYLATE (FOSUN PHARMA USA), PROCHLORPERAZINE EDISYLATE (Gland Pharma Limited), PROCHLORPERAZINE EDISYLATE (HF Acquisition Co LLC), PROCHLORPERAZINE EDISYLATE (Heritage Pharmaceuticals Inc. d/b/a Avet Pharmaceuticals), PROCHLORPERAZINE EDISYLATE (Heritage Pharmaceuticals Inc. d/b/a Avet Pharmaceuticals), PROCHLORPERAZINE EDISYLATE (Hikma Pharmaceuticals USA), PROCHLORPERAZINE EDISYLATE (Mylan Institutional LLC), PROCHLORPERAZINE EDISYLATE (Sagent Pharmaceuticals), PROCHLORPERAZINE EDISYLATE (Somerset Therapeutics)

Classification
Anatomical Therapeutic Chemical (ATC) classification > N NERVOUS SYSTEM > N05 PSYCHOLEPTICS > N05A ANTIPSYCHOTICS > N05AB Phenothiazines with piperazine structure > N05AB04 Prochlorperazine
USP drug classification > Antiemetics > Antiemetics, Other > Prochlorperazine
USP drug classification > Antipsychotics > 1st Generation/Typical > Prochlorperazine
Drug groups > Neuropsychiatric agent > DG01478  Dopamine antagonist > DG01474  Dopamine D2-receptor antagonist > DG00876  Prochlorperazine
Drug groups > Neuropsychiatric agent > DG03200  Antipsychotic agent > DG01905  Phenothiazine antipsychotics > DG00876  Prochlorperazine
Target-based classification of drugs > G Protein-coupled receptors > Rhodopsin family > Dopamine > DRD2

Comment
Phenothiazine derivative
ATC code: N05AB04
Chemical structure group: DG00876
Product (DG00876): D00493<US> D00479<JP/US> D02022<JP> D02609<US>

Cross-references
CAS: 1257-78-9
PubChem: 17396779
LigandBox: D02609
J-GLOBAL: J349.704F
